MNXR182314: RXN-8945.c.metaexp.NAD_NADH

Reaction: NADH + L-alanine + 2 H(+) = (S)-2-aminopropanal + NAD(+) + H2O
Mass and charge balanced.
Compounds:
- NADH (MNXM10; chebi:57945), C21H27N7O14P2, charge -2, SMILES NC(=O)C1=CN([C@@H]2O[C@H](COP(=O)([O-])OP(=O)([O-])OC[C@H]3O[C@@H](N4C=NC5=C4N=CN=C5N)[C@H](O)[C@@H]3O)[C@@H](O)[C@H]2O)C=CC1
- L-alanine (MNXM1105732; chebi:57972), C3H7NO2, charge 0, SMILES C[C@H]([NH3+])C(=O)[O-]
- H(+) (MNXM1; mnx:PROTON), H, charge 1, SMILES [H+]
- (S)-2-aminopropanal (MNXM12043; metacycM:CPD-9375), C3H8NO, charge 1, SMILES C[C@H]([NH3+])C=O
- NAD(+) (MNXM8; chebi:57540), C21H26N7O14P2, charge -1, SMILES NC(=O)C1=CC=C[N+]([C@@H]2O[C@H](COP(=O)([O-])OP(=O)([O-])OC[C@H]3O[C@@H](N4C=NC5=C4N=CN=C5N)[C@H](O)[C@@H]3O)[C@@H](O)[C@H]2O)=C1
- H2O (WATER; mnx:WATER), H2O, charge 0, SMILES [H]O[H]

The same reaction in each source database:
- ModelSEED rxn37383 (RXN-8945.c.metaexp.NAD_NADH): H2O + NAD + L-2-aminopropionaldehyde = NADH + L-Alanine + 2 H+
